ADP-L-glycero-beta-D-manno-heptose biosynthesis in Burkholderia ambifaria (strain MC40-6)

Class: Nucleotide-sugar biosynthesis

Sub-pathway: ADP-L-glycero-beta-D-manno-heptose from D-glycero-beta-D-manno-heptose 7-phosphate
Step 4 of 4: ADP-L-glycero-D-manno-heptose-6-epimerase, gene hldD (BamMC406_0933), UniProt B1YV41, EC 5.1.3.20
  ADP-D-glycero-beta-D-manno-heptose = ADP-L-glycero-beta-D-manno-heptose [RHEA:17577]
  Cofactors: NADP(+)
  Evidence for the pathway: by sequence model
